Variant: C7 mutation
KEGG variant 730v1, Homo sapiens
Type: Loss of function
Gene: C7  complement C7

Variations
  mutations; OmimVar: 217070

Networks
  Complement cascade (nt06513)

Diseases
  Late complement pathway defects (H00103)

References
  Nishizaka H et al. Genetic bases of human complement C7 deficiency. J Immunol 157:4239-43 (1996) PMID:8892662
